Lppr4 (Phospholipid phosphatase-related protein type 4, Q7TMB7), Rattus norvegicus

Lipid metabolism enzyme curated in SwissLipids (SLP:000000722). Curated reactions: 1.

- 1-(9Z-octadecenoyl)-sn-glycero-3-phosphate + H2O => phosphate + 1-(9Z-octadecenoyl)-sn-glycerol [RHEA:39836]